GPSM2 (Homo sapiens): relations recorded in PhosphoSitePlus

GPSM2 has its phosphorylation controlled by PBK [PMID 20589935]; PRKCA [PMID 19651622, 20068231, 20393185, 20933426, 22424773, 22617229 and 6 more].